A mathematical model


Rules and equations
- d(vs)/dt = (-ina - ikdr - iscan - iskca - isleak + is + gc * (vd - vs) / p) / c
- d(vd)/dt = (-icap - inap - idkca - idleak + id + gc * (vs - vd) / (1 - p)) / c
- d(hna)/dt = (hnainf - hna) / tauhna
- d(n)/dt = (ninf - n) / taun
- d(mscan)/dt = (mscaninf - mscan) / taumscan
- d(hscan)/dt = (hscaninf - hscan) / tauhscan
- d(cas)/dt = f * ((-alpha1) * iscan - kca * cas)
- d(mcap)/dt = (mcapinf - mcap) / taumcap
- d(mnap)/dt = (mnapinf - mnap) / taumnap
- d(cad)/dt = f * ((-alpha2) * icap - kca * cad)
- ina = gna * mna^3 * hna * (vs - ena)
- ikdr = gkdr * n^4 * (vs - ek)
- iscan = gscan * mscan^2 * hscan * (vs - eca)
- iskca = gskca * cas / (cas + 0.2) * (vs - ek)
- isleak = gl * (vs - el)
- is = iramp + ipulse + iappls
- id = iappld
- idkca = gdkca * cad / (cad + 0.2) * (vd - ek)
- icap = gcap * mcap * (vd - eca)
- idleak = gl * (vd - el)
- inap = gnap * mnap * (vd - ena)
- mna = 1 / (1 + exp((vs - thetamna) / kmna))
- hnainf = 1 / (1 + exp((vs - thetahna) / khna))
- tauhna = 120 / (exp((vs + 50) / 15) + exp((-(vs + 50)) / 16))
- ninf = 1 / (1 + exp((vs - thetan) / kn))
- taun = 28 / (exp((vs + 40) / 40) + exp((-(vs + 40)) / 50))
- mscaninf = 1 / (1 + exp((vs - thetamsca) / kmscan))
- hscaninf = 1 / (1 + exp((vs - thetahsca) / khscan))
- mcapinf = 1 / (1 + exp((vd - thetamcap) / kmcap))
- mnapinf = 1 / (1 + exp((vd - thetamnap) / kmnap))
- iramp = offsetr + scaler * (t - tonr) * heav(t - tonr) * heav(toffr - t) + 2 * scaler * (tswitchr - t) * heav(t - tswitchr) * heav(toffr - t)
- ipulse = offsetp + scalep1 * heav(t - tonp1) * heav(toffp1 - t) + scalep2 * heav(t - tonp2) * heav(toffp2 - t)
- na = ina
- kdr = ikdr
- ca1 = iscan
- cacs = cas
- cacd = cad
- skca = iskca
- dkca = idkca
- sleak = isleak
- dleak = idleak
- cap = icap
- nap = inap
- i1 = is
- i2 = id
- t = time

Functions
- max(x, y) = {x if x > y; otherwise y}
- min(x, y) = {x if x < y; otherwise y}
- heav(x) = {0 if x < 0; 0.5 if x = 0; 1 if x > 0; otherwise 0}
- mod(x, y) = {x - y * ceiling(x / y) if x < 0 xor y < 0; otherwise x - y * floor(x / y)}

Parameters
iappls (iappls = 0) = 0; iappld (iappld = 0) = 0; offsetr (offsetr = 0) = 0; scaler (scaler = 0.01) = 0.01; tonr (tonr = 0) = 0; toffr (toffr = 10000) = 10000; tswitchr (tswitchr = 2500) = 2500; offsetp (offsetp = 0) = 0; scalep1 (scalep1 = 0) = 0; tonp1 (tonp1 = 2000) = 2000; toffp1 (toffp1 = 4000) = 4000; scalep2 (scalep2 = 0) = 0
tonp2 (tonp2 = 4000) = 4000; toffp2 (toffp2 = 10000) = 10000; gc (gc = 0.1) = 0.1; p (p = 0.1) = 0.1; c (c = 1) = 1; gna (gna = 120) = 120; ena (ena = 55) = 55; thetamna (thetamna = -35) = -35; kmna (kmna = -7.8) = -7.8; thetahna (thetahna = -55) = -55; khna (khna = 7) = 7; gkdr (gkdr = 100) = 100
ek (ek = -80) = -80; thetan (thetan = -28) = -28; kn (kn = -15) = -15; gscan (gscan = 14) = 14; eca (eca = 80) = 80; thetamsca (thetamsca = -30) = -30; kmscan (kmscan = -5) = -5; taumscan (taumscan = 16) = 16; thetahsca (thetahsca = -45) = -45; khscan (khscan = 5) = 5; tauhscan (tauhscan = 160) = 160; gskca (gskca = 3.136) = 3.136
gdkca (gdkca = 0.69) = 0.69; gl (gl = 0.51) = 0.51; el (el = -60) = -60; f (f = 0.01) = 0.01; alpha1 (alpha1 = 0.009) = 0.009; alpha2 (alpha2 = 0.009) = 0.009; kca (kca = 2) = 2; gcap (gcap = .33) = 0.33; thetamcap (thetamcap = -40) = -40; kmcap (kmcap = -7) = -7; taumcap (taumcap = 40) = 40; gnap (gnap = .2) = 0.2
thetamnap (thetamnap = -25) = -25; kmnap (kmnap = -4) = -4; taumnap (taumnap = 40) = 40; vs (vs = -53.97266) = -53.9727; vd (vd = -52.66585) = -52.6658; hna (hna = 0.463375) = 0.463375; n (n = 0.1503945) = 0.150394; mscan (mscan = 0.008206959) = 0.00820696; hscan (hscan = 0.857482) = 0.857482; cas (cas = 0.0004874682) = 0.000487468; mcap (mcap = 0.1407098) = 0.14071; mnap (mnap = 0.0009903489) = 0.000990349
cad (cad = 0.02772107) = 0.0277211

This is twocompart_mnmodel.ode (SBML model, repository matthiaskoenig/sbmlutils).



XPP model
This model was converted from XPP ode format to SBML using sbmlutils-0.1.5a6.
# 2 Compartment Spinal Cord Injury Motoneuron Model # Basic SCI motoneuron model without synaptic inputs # Applied current can be a ramp, pulse or a single value # Change parameter values to get different motoneuron behavior
#------------------------------------------------------------- # Current Balance #------------------------------------------------------------- dvs/dt=(-INa-IKdr-IsCaN-IsKCa-Isleak+Is+gc*(vd-vs)/p)/c dvd/dt=(-ICaP-INap-IdKCa-Idleak+Id+gc*(vs-vd)/(1-p))/c
#------------------------------------------------------------- # Currents: Soma #------------------------------------------------------------- INa=gna*mna^3*hna*(vs-ena) IKdr=gkdr*n^4*(vs-ek) IsCaN=gscan*mscan^2*hscan*(vs-eca) IsKCa=gskca*(cas/(cas+0.2))*(vs-ek) Isleak=gl*(vs-el)
Is=Iramp+Ipulse+Iappls Id=Iappld
#------------------------------------------------------------- # Currents: Dendrites #------------------------------------------------------------- IdKCa=gdkca*(cad/(cad+0.2))*(vd-ek) ICaP=gcap*mcap*(vd-eca) Idleak=gl*(vd-el) INap=gnap*mnap*(vd-ena)
#------------------------------------------------------------- # Variables: Soma #------------------------------------------------------------- mna=1/(1+exp((vs-thetamna)/kmna)) dhna/dt=(hnainf-hna)/tauhna hnainf=1/(1+exp((vs-thetahna)/khna)) tauhna=120/(exp((vs+50)/15)+exp(-(vs+50)/16))
dn/dt=(ninf-n)/taun ninf=1/(1+exp((vs-thetan)/kn)) taun=28/(exp((vs+40)/40)+exp(-(vs+40)/50))
dmscan/dt=(mscaninf-mscan)/taumscan mscaninf=1/(1+exp((vs-thetamsca)/kmscan)) dhscan/dt=(hscaninf-hscan)/tauhscan hscaninf=1/(1+exp((vs-thetahsca)/khscan))
dcas/dt=f*(-alpha1*IsCaN-kca*cas)
#------------------------------------------------------------- # Variables: Dendrites #------------------------------------------------------------- dmcap/dt=(mcapinf-mcap)/taumcap mcapinf=1/(1+exp((vd-thetamcap)/kmcap))
dmnap/dt=(mnapinf-mnap)/taumnap mnapinf=1/(1+exp((vd-thetamnap)/kmnap))
dcad/dt=f*(-alpha2*ICaP-kca*cad)
#------------------------------------------------------------- # Applied Current #------------------------------------------------------------- # Applied par Iappls=0 par Iappld=0
# Ramp Iramp=offsetr+scaler*(t-tonr)*(heav(t-tonr)*heav(toffr-t))\ +2*scaler*(tswitchr-t)*(heav(t-tswitchr)*heav(toffr-t)) par offsetr=0 #par scaler=0 par scaler=0.01 par tonr=0 par toffr=10000 par tswitchr=2500
# Pulse Ipulse=offsetp+scalep1*(heav(t-tonp1)*heav(toffp1-t))\ +scalep2*(heav(t-tonp2)*heav(toffp2-t)) par offsetp=0 par scalep1=0 #par scalep1=20 for pulse figures par tonp1=2000 par toffp1=4000 par scalep2=0 par tonp2=4000 par toffp2=10000
#------------------------------------------------------------- # Parameters #------------------------------------------------------------- par gc=0.1 par p=0.1 par c=1
par gna=120 par ena=55 par thetamna=-35 par kmna=-7.8 par thetahna=-55 par khna=7
par gkdr=100 par ek=-80 par thetan=-28 par kn=-15
par gscan=14 par eca=80 par thetamsca=-30 par kmscan=-5 par taumscan=16 par thetahsca=-45 par khscan=5 par tauhscan=160
par gskca=3.136 par gdkca=0.69
par gl=0.51 par el=-60
par f=0.01 par alpha1=0.009 par alpha2=0.009 par kca=2
par gcap=.33 par thetamcap=-40 par kmcap=-7 par taumcap=40
par gnap=.2 par thetamnap=-25 par kmnap=-4 par taumnap=40
# ------------------------------------------------------------ # Auxiliary Variables # ------------------------------------------------------------ aux Na=INa aux Kdr=IKdr aux Ca1=IsCaN aux CaCs=cas aux CaCd=cad aux sKCa=IsKCa aux dKCa=IdKCa aux sLeak=Isleak aux dLeak=Idleak aux CaP=ICaP #aux Cap=ICap aux Nap=INap aux I1=Is aux I2=Id
# -------------------------------------------------------- # Initial Conditions # --------------------------------------------------------
init vs=-53.97266 init vd=-52.66585 init hna=0.463375 init n=0.1503945 init mscan=0.008206959 init hscan=0.857482 init cas=0.0004874682 init mcap=0.1407098 init mnap=0.0009903489 init cad=0.02772107
# ------------------------------------------------------------ # Settings # ------------------------------------------------------------ @ bounds=1000000 @ TOTAL=10000 @ DT=.05 @ xlo=0 @ xhi=10000 @ ylo=-100 @ yhi=80 @ nplot=2 @ yp2=I1 @ METH=qualrk @ maxstor=1000000
d
This file has been produced by sbmlutils.
Copyright © 2017 Matthias Koenig
Redistribution and use of any part of this model, with or without modification, are permitted provided that the following conditions are met:
Redistributions of this SBML file must retain the above copyright notice, this list of conditions and the following disclaimer.
Redistributions in a different form must reproduce the above copyright notice, this list of conditions and the following disclaimer in the documentation and/or other materials provided with the distribution.